SynGO synapse annotation of Lman1
GO-CAM causal activity model. Organism: Rattus norvegicus.
Rationale: Figure S1d: STED super-resolution microscopy of hippocampal primary neurons with antibody labeling of endogenous ERGIC53 (an ER-Golgi intermediate compartment marker), postsynaptic density marker Homer1 and actin (phalloidin, in confocal mode) showed ERGIC53 at the dendritic shaft and at postsynapses in close proximity to Homer1. Authors discussed the interpretation of ERGIC53 (one of the POI, proteins of interest); "Nevertheless, in our experimental setup all POIs could be identified unambiguously in the dendritic shafts and at post-synaptic compartments. According to previous studies, the ERGIC was proposed to be rarely present in dendritic spines (PMID:28875935). However, it should be noted that in electron microscopy the ERGIC resembles endosomes, which are often found in spines, and therefore this similarity might lead to misinterpretation of the images (PMID:28559323). Furthermore, fine ERGIC53 puncta could be easily overseen or mislocalised when using diffraction-limited light microscopy. ". Experimental description: M&M: "Cultures of dissociated rat hippocampal primary neurons were prepared from postnatal P0-P2 Wistar rats ..." antibody: ERGIC-53/p58 (Sigma E1031, 1:200 dilution) antibody validation is shown in Figure S11.

Annotated activities:
1. activity of Lman1 [PMID 33239744]
   occurs in: postsynaptic Golgi apparatus (part of glutamatergic synapse (part of hippocampal formation)) [PMID 33239744]

Gene products: Lman1